Relations of Homo sapiens ATP2A2 in Comparative Toxicogenomics Database, through Pathway Commons
Gene-to-gene relations here were derived automatically, often by joining two papers through a shared chemical. They need not mean that one gene acts on the other.

ATP2A2 has its expression controlled by INS [PMID 28628672].
ATP2A2 has its state changed by OGA.
ATP2A2 is affected by (-)-epigallocatechin 3-gallate [PMID 16084531]; 17beta-estradiol [PMID 31614463]; 2,3,7,8-tetrachlorodibenzodioxine [PMID 19465110, 20106945, 23152189]; 3-isobutyl-1-methyl-7H-xanthine [PMID 28628672]; 4,4'-sulfonyldiphenol [PMID 34186270]; 5-chloro-7-iodoquinolin-8-ol [PMID 33511738]; Ammothamnine [PMID 33241020]; Arsenic Trioxide [PMID 20458559, 34091186]; Bisphenol B [PMID 34186270]; CGP 52608 [PMID 28238834]; Ca ++ [PMID 33511738]; Delta(9)-tetrahydrocannabinol [PMID 26504004]; N-acetyl-L-cysteine [PMID 16084531]; Resveratrol [PMID 23557933]; Rosiglitazone [PMID 15665514, 18053798, 20816668, 25572481]; acrolein [PMID 32699268, 32845096]; aflatoxin B1 [PMID 27153756]; all-trans-retinoic acid [PMID 16054129]; alpha-pinene [PMID 32699268]; atrazine [PMID 22378314, 33960999]; benzene [PMID 19162166]; benzo[a]pyrene [PMID 19770486, 20106945, 21715664, 22228805, 26238291]; benzo[a]pyrene diol epoxide I [PMID 19150397]; bisphenol A [PMID 23418087, 25181051, 30903817, 34186270]; bisphenol F [PMID 28628672, 34186270].
ATP2A2 is affected by butan-1-ol [PMID 29432896]; butanal [PMID 26079696]; cadmium dichloride [PMID 26472689]; chloropicrin [PMID 26352163]; cobalt dichloride [PMID 19376846]; cyclosporin A [PMID 20106945]; dexamethasone [PMID 28628672]; dicrotophos [PMID 28302478]; doxorubicin [PMID 10625299, 12656353, 19606512, 19915844, 29803840, 36227756]; enzyme inhibitor [PMID 23301498]; indometacin [PMID 28628672]; ivermectin [PMID 32959892]; leflunomide [PMID 28988120]; methotrexate [PMID 21678067]; nickel dichloride [PMID 17312168]; ochratoxin A [PMID 19287073]; ozone [PMID 32699268, 32845096, 35430440]; paracetamol [PMID 21420995]; piroxicam [PMID 21858171]; potassium dichromate [PMID 11678601]; ribonucleotide; silicon dioxide [PMID 25895662]; sodium arsenite [PMID 28595984, 29459688, 33241020]; tert-butyl hydroperoxide [PMID 15336504]; tetramethylpyrazine [PMID 15520497].
ATP2A2 is affected by thapsigargin [PMID 19244478, 20816668]; torcetrapib [PMID 23228038]; tributylstannane [PMID 23743301]; trichloroethene [PMID 14565619, 17905399, 18411232, 25847060]; triclosan [PMID 30510588]; tunicamycin [PMID 17127020, 29453283]; valproic acid [PMID 23179753, 25979313, 29154799]; volatile organic compound [PMID 32699268]; zinc oxide [PMID 27185063].
ATP2A2 is in a complex with RORA.